Compound: Calycanthine
KEGG compound C10573

[Properties]
  Formula: C22H26N4
  Exact mass: 346.2157
  Mol weight: 346.47

[Classification]
  Phytochemical compounds > Alkaloids > Others > Others
  Natural toxins > Phytotoxins > Alkaloids > Others

[Cross-references]
  CAS: 595-05-1
  PubChem: 12756
  KNApSAcK: C00002318
  NIKKAJI: J17.151D
